NFkB and MAPK activation mediated by TRAF6

Organism: Gallus gallus
Source: Reactome R-GGA-433822

Parent pathway: MyD88:TIRAP-dependent cascade initiated on plasma membrane; MyD88 cascade initiated on plasma membrane
Sub-pathways:
- MAPK activation in TLR cascade
- TAK1 activates NFkB by phosphorylation and activation of IKKs complex

Treatment of chicken heterophiles with either flagellin or lipopolysaccharide induces the expression and secretion of pro-inflammatory cytokines and chemokines (IL-6, IL-18, IL-1 beta, CXCLi2) through activation of transcription factors NFkB and AP-1.
References, PMID: 17045653, 18669607

Steps in order:

Step 1. TRAF6 binds to p-IRAK2 complexed with activated TLR
There is little experimental data about mammalian IRAK2 mediated signaling. It is possible that phosphorylated IRAK2, like IRAK1, dissociates from upstream adapters such as MyD88 but leaves its interaction with the downstream adapter TRAF6 unaffected. Furthermore Keating et al. [2007] showed that IRAK2 can promote TRAF6 ubiquitination. Other studies [Wan et al 2009] detected IRAK2-TRAF6 interaction upon LPS stimulation.
In this reaction we assume that chicken IRAK2 behaves like its mammalian homolog IRAK2.
Inputs: 2 TRAF6 [cytosol] + p-IRAK2 bound to the activated chicken TLR complex [plasma membrane]
Outputs: chTRAF6 bound to the activated chicken TLR complex [plasma membrane]
Where:
  p-IRAK2 bound to the activated chicken TLR complex = complex of 2 phosphorylated IRAK2 (RCJMB04_29d24), ch p-IRAK4 bound to the activated TLR complex
  phosphorylated IRAK2 (RCJMB04_29d24): with 2 x phosphorylated residue
  ch p-IRAK4 bound to the activated TLR complex = any of activated TLR : MyD88 : p-IRAK4, activated TLR : TIRAP : MyD88 ; p-IRAK4
  activated TLR : MyD88 : p-IRAK4 = complex of activated TLR homodimer : MyD88 complex, 2 activated IRAK4 (RCJMB04_17b10)
  activated TLR homodimer : MyD88 complex = complex of activated TLR5 or 15 bound to ligand, 2 MyD88
  activated TLR5 or 15 bound to ligand = any of bacterial flagellin bound to chicken TLR5 homodimer, TLR15 bound to recognized ligand
  bacterial flagellin bound to chicken TLR5 homodimer = complex of TLR5:TLR5 homodimer, Flagellin -phase1 and/or 2
  TLR5:TLR5 homodimer = complex of 2 TLR5
  Flagellin -phase1 and/or 2 = any of Flagellin (phase 2 - flagellin) (fljB), Flagellin (phase1- flagellin) (fliC)
  TLR15 bound to recognized ligand = complex of Ligand recognized by chicken TLR15, TLR15 homodimer
  TLR15 homodimer = complex of 2 TLR15
  activated IRAK4 (RCJMB04_17b10): with O-phospho-L-serine, O-phospho-L-threonine
  activated TLR : TIRAP : MyD88 ; p-IRAK4 = complex of activated TLR hetero- or homodimer : TIRAP : MyD88 complex, 2 activated IRAK4 (RCJMB04_17b10)
  activated TLR hetero- or homodimer : TIRAP : MyD88 complex = complex of activated TLR2 or 4 bound to ligand, 2 TIRAP, 2 MyD88
  activated TLR2 or 4 bound to ligand = any of TLR4:LY96:LPS, chicken TLR2-1 : TLR1-1 bound to its ligand, chicken TLR2-1 :TLR1-2 bound to its ligand
  TLR4:LY96:LPS = complex of 2 TLR4:LY96, 2 LPS
  TLR4:LY96 = complex of LY96(17-155), TLR4(1-843)
  LPS = lipopolysaccharide
  chicken TLR2-1 : TLR1-1 bound to its ligand = complex of TLR2-1 : TLR1-1 heterodimer, Triacyl lipopeptide
  TLR2-1 : TLR1-1 heterodimer = complex of TLR2-1, TLR1-1
  chicken TLR2-1 :TLR1-2 bound to its ligand = complex of Ligand recognized by chicken TLR2-1 : TLR1-2 heterodimer, TLR2-1 : TLR1-2 heteroodimer
  Ligand recognized by chicken TLR2-1 : TLR1-2 heterodimer = any of PGN, Diacyl lipopeptide, Triacyl lipopeptide
  PGN = peptidoglycan
  TLR2-1 : TLR1-2 heteroodimer = complex of TLR1-2 (TLR1Lb), TLR2-1
  chTRAF6 bound to the activated chicken TLR complex = complex of 2 phosphorylated IRAK2 (RCJMB04_29d24), ch p-IRAK4 bound to the activated TLR complex, 2 TRAF6
References, PMID: 17878161, 19224918, 14625308, 18070982
Follows, from another pathway: IRAK4 binds to activated TLR5 or 15 (in MyD88 cascade initiated on plasma membrane)
Next: step 2

Step 2. p-IRAK2- TRAF6 dissociates from the activated chTLR complex
There is little experimental data about mammalian IRAK2 mediated signaling. It is possible that phosphorylated IRAK2, like IRAK1, dissociates from upstream adapters such as MyD88 but leaves its interaction with the downstream adapter TRAF6 unaffected. Furthermore Keating et al. [2007] showed that IRAK2 can promote TRAF6 ubiquitination. Other studies [Wan et al 2009] detected IRAK2-TRAF6 interaction upon LPS stimulation.
In this reaction we assume that chicken IRAK2 behaves like its mammalian homolog IRAK2.
Inputs: chTRAF6 bound to the activated chicken TLR complex
Outputs: 2 TRAF6:p-IRAK2 + ch p-IRAK4 bound to the activated TLR complex
Compartment: plasma membrane
Where:
  TRAF6:p-IRAK2 = complex of phosphorylated IRAK2 (RCJMB04_29d24), TRAF6
References, PMID: 17878161, 19224918, 14625308
Next: step 3

Step 3. TRAF6 binding to activated IRAK2 stimulates its oligomerization
There is little experimental data about mammalian IRAK2 mediated signaling. It is possible that phosphorylated IRAK2, like IRAK1, dissociates from upstream adapters such as MyD88 but leaves its interaction with the downstream adapter TRAF6 unaffected. Furthermore Keating et al. [2007] showed that IRAK2 can promote TRAF6 ubiquitination. Other studies [Wan et al 2009] detected IRAK2-TRAF6 interaction upon LPS stimulation.
In this reaction we assume that chicken IRAK2 behaves like its mammalian homolog IRAK2.
Inputs: TRAF6:p-IRAK2 [plasma membrane] + 2 TRAF6 [cytosol]
Outputs: oligo TRAF6 : p-IRAK2 [plasma membrane]
Where:
  oligo TRAF6 : p-IRAK2 = complex of TRAF6:p-IRAK2, 2 TRAF6
References, PMID: 17878161, 19224918, 14625308, 18070982
Next: step 4

Step 4. Auto ubiquitination of oligo TRAF6 bound to p-IRAK2
TRAF6 possesses ubiquitin ligase activity and undergoes K-63-linked auto-ubiquitination after its oligomerization. In the first step, ubiquitin is activated by an E1 ubiquitin activating enzyme. The activated ubiquitin is transferred to a E2 conjugating enzyme (a heterodimer of proteins Ubc13 and Uev1A) forming the E2-Ub thioester. Finally, in the presence of ubiquitin-protein ligase E3 (TRAF6, a RING-domain E3), ubiquitin is attached to the target protein (TRAF6 on residue Lysine 124) through an isopeptide bond between the C-terminus of ubiquitin and the epsilon-amino group of a lysine residue in the target protein. In contrast to K-48-linked ubiquitination that leads to the proteosomal degradation of the target protein, K-63-linked polyubiquitin chains act as a scaffold to assemble protein kinase complexes and mediate their activation through proteosome-independent mechanisms. This K63 polyubiquitinated TRAF6 activates the TAK1 kinase complex.
Inputs: oligo TRAF6 : p-IRAK2 [plasma membrane] + 9 Ubiquitin [cytosol]
Outputs: pUb oligo TRAF6 : p-IRAK2 [plasma membrane]
Catalyst: oligo TRAF6 : p-IRAK2 [plasma membrane], ubiquitin-protein transferase activity (active unit: TRAM) (EC 6.3.2.19)
Where:
  Ubiquitin = any of ubiquitin (RPS27A), ubiquitin (UBA52), ubiquitin (UBB 1), ubiquitin (UBB 2), ubiquitin (UBB 3), ubiquitin (UBB 4)
  pUb oligo TRAF6 : p-IRAK2 = complex of phosphorylated IRAK2 (RCJMB04_29d24), 3 K63 linked pUb TRAF6
  K63 linked pUb TRAF6 = complex of K63-linked Ub TRAF6, K63 polyubiquitin chain
  K63-linked Ub TRAF6: with ubiquitinylated lysine
References, PMID: 17135271
Next: step 6, step 5

Step 5. Activated chicken TRAF6 synthesizes free K63bound poly_Ub chains within the complex p-IRAK2:pUb_oligo TRAF6
TRAF6 generates unanchored Lys63-linked polyubiquitin chains that bind to the regulatory subunits of the TAK1 (TAB2 or TAB3), leading to the activation of TAK1[Xia et al. 2009].
Inputs: 3 Ubiquitin
Outputs: free K63_polyubiquitin chain
Compartment: cytosol
Catalyst: oligo TRAF6 : p-IRAK2 [plasma membrane], ubiquitin-protein transferase activity (active unit: TRAM) (EC 6.3.2.19)
References, PMID: 19675569, 15836773, 17496917, 14633987
Next: step 6

Step 6. pUb_TRAF6 pIRAK2 recruits TAK1 kinase complex
Polyubiquitinated TRAF6 activates TAK1 by binding to the ubiquitin receptor TAB2 (also known as MAP3K7IP2). This binding leads to autophosphorylation and activation of TAK1.
Inputs: 2 free K63_polyubiquitin chain [cytosol] + 2 TAK1 : TAB1 : TAB2/TAB3 complex [cytosol] + pUb oligo TRAF6 : p-IRAK2 [plasma membrane]
Outputs: p-IRAK2:pUb oligo TRAF6 : TAK1 :TAB1 : TAB2/TAB3 : free K63 pUb chains [plasma membrane]
Where:
  TAK1 : TAB1 : TAB2/TAB3 complex = complex of TAK1 (MAP3K7), chicken TAB2/TAB3, TAB1 (RCJMB04_15c17)
  chicken TAB2/TAB3 = any of TAB2 (ENSGALP00000020155), TAB3 (MAP3K7IP3)
  p-IRAK2:pUb oligo TRAF6 : TAK1 :TAB1 : TAB2/TAB3 : free K63 pUb chains = complex of 2 free K63_polyubiquitin chain, 2 TAK1 : TAB1 : TAB2/TAB3, pUb oligo TRAF6 : p-IRAK2
  TAK1 : TAB1 : TAB2/TAB3 = complex of TAB1 (RCJMB04_15c17), chicken TAB2/TAB3, TAK1 (MAP3K7)
References, PMID: 19675569, 17496917
Next: step 7

Step 7. Activation of recruited TAK1 within the complex p-IRAK2: pUb-TRAF6:TAB2/TAB3:TAB1:TAK1
Polyubiquitinated TRAF6 activates TAK1 by binding to the ubiquitin receptor TAB2 (also known as MAP3K7IP2). This binding leads to autophosphorylation and activation of TAK1.
Chicken TAK1 complex proteins TAK1, TAB1, TAB2 and TAB3, confirmed by transcript evidence, show 89%, 88% , 87%, 85% amino acid identity with their human counterparts respectively.
Embryonic fibroblasts and B cells derived from TAK1-deficient mice show reduced NF-kappaB, JNK and p38 activation in response to various TLR ligands. Furthermore, ERK1 and ERK2 activation was also reduced in TAK1-deficient mouse B cells [Sato S et al 2005].
Although there are no experimental data showing a TAK1 functional role in chicken innate immune response, its kinase activity was demonstrated to be essential for BCR (B cell antigen receptor)-mediated IKK and JNK activation in chicken DT40 B cells [Shinohara H et al 2005]. When BCR-mediated NF-kappaB activation was abolished, JNK phosphorylation was completely abolished, while ERK was activated normally in a TAK1-deficient chicken DT40 B cell line.
Thus, TAK1 is believed to activate the IKK complex that leads to NF-kappaB activation. Also TAK1 phosphorylates members of the MAP kinase kinase family, MKK4, MKK3 and MKK6, which subsequently activate JNK and p38. ERK is also activated in response to TLR ligands through the activation of MEK1 and MEK2, although an upstream kinase activating MEK1 and MEK2 in TLR signaling remains unknown.
Inputs: 4 ATP [cytosol] + p-IRAK2:pUb oligo TRAF6 : TAK1 :TAB1 : TAB2/TAB3 : free K63 pUb chains [plasma membrane]
Outputs: 4 ADP [cytosol] + p-IRAK2: pUb_oligo TRAF6 : phospho TAK1 :TAB1 : TAB2/TAB3 : K63linked free pUb chain [plasma membrane]
Catalyst: p-IRAK2:pUb oligo TRAF6 : TAK1 :TAB1 : TAB2/TAB3 : free K63 pUb chains [plasma membrane], protein serine/threonine kinase activity (active unit: TAK1 (MAP3K7)) (EC 2.7.11.-)
Where:
  p-IRAK2: pUb_oligo TRAF6 : phospho TAK1 :TAB1 : TAB2/TAB3 : K63linked free pUb chain = complex of 2 free K63_polyubiquitin chain, 2 TAB1 (RCJMB04_15c17), 2 chicken TAB2/TAB3, pUb oligo TRAF6 : p-IRAK2, 2 phosphorylated TAK1 (MAP3K7)
  phosphorylated TAK1 (MAP3K7): with 2 x O-phospho-L-threonine
References, PMID: 16260493, 11460167, 16301747, 16186825, 15145317, 17496917
Leads on, in another pathway, to: Phosphorylation of MKK4 by activated TAK1 (in Activated TAK1 mediates Jun kinases (JNK) phosphorylation and activation); Phosphorylation of IKKs complex by activated TAK1 (in TAK1 activates NFkB by phosphorylation and activation of IKKs complex); Phosphorylation of MKK3/MKK6 by activated TAK1 (in Activated TAK1 mediates p38 MAP kinase phosphorylation)

Participating genes (sub-pathways included) (47): CHUK, DUSP14, DUSP16, DUSP3, DUSP4, DUSP5, DUSP8, ENSGALP00000020155, JUN, LY96, MAP2K2, MAP2K4, MAP3K7, MAP3K7IP3, MAPK10, MAPK12, MAPK13, MAPK14, MAPK3, MAPK8, MAPK9, MAPKAPK2, MAPKAPK3, MKP1, MKP3, MYD88, NFKB1, NFKBIA, RCJMB04_15c17, RCJMB04_17b10, RCJMB04_18i8, RCJMB04_25f21, RCJMB04_29d24, RCJMB04_29g15, RCJMB04_8f10, RELA, RPS27A, TIRAP, TLR1, TLR15, TLR1Lb, TLR2-1, TLR4, TLR5, TRAF6, UBA52, UBB
Salmonella enterica subsp. enterica serovar Typhimurium str. LT2 genes: fliC, fljB